Organism: Homo sapiens

Ligands in cell-cell communication lists:
- WNT1 (Proto-oncogene Wnt-1): listed by CellCall (via LIANA), CellChatDB (via LIANA), CellChatDB v2, ICELLNET v2, LIANA consensus, OmniPath ligrecextra; WNT signalling; secreted signaling; KEGG: hsa04310; Wnt pathway; PMID 23209147, 24032637, 35303793
- WNT10A (Protein Wnt-10a): listed by CellCall (via LIANA), CellChatDB (via LIANA), CellChatDB v2, ICELLNET v2, LIANA consensus, OmniPath ligrecextra; WNT signalling; secreted signaling; KEGG: hsa04310; Wnt pathway; PMID 23209147, 28733458
- WNT2 (Protein Wnt-2): listed by CellCall (via LIANA), CellChatDB (via LIANA), CellChatDB v2, ICELLNET v2, LIANA consensus, OmniPath ligrecextra; WNT signalling; secreted signaling; KEGG: hsa04310; Wnt pathway; PMID 23209147, 24032637, 35303793
- WNT3 (Proto-oncogene Wnt-3): listed by CellCall (via LIANA), CellChatDB (via LIANA), CellChatDB v2, ICELLNET v2, LIANA consensus, OmniPath ligrecextra; WNT signalling; secreted signaling; KEGG: hsa04310; Wnt pathway; PMID 23209147, 28733458
- WNT3A (Protein Wnt-3a): listed by CellCall (via LIANA), CellChatDB (via LIANA), CellChatDB v2, ICELLNET v2, LIANA consensus, OmniPath ligrecextra; WNT signalling; secreted signaling; KEGG: hsa04310; Wnt pathway; PMID 23209147, 24032637, 35303793
- WNT7A (Protein Wnt-7a): listed by CellCall (via LIANA), CellChatDB (via LIANA), CellChatDB v2, ICELLNET v2, LIANA consensus, OmniPath ligrecextra; WNT signalling; secreted signaling; KEGG: hsa04310; Wnt pathway; PMID 23209147, 28733458
- WNT7B (Protein Wnt-7b): listed by CellCall (via LIANA), CellChatDB (via LIANA), CellChatDB v2, ICELLNET v2, LIANA consensus, OmniPath ligrecextra; WNT signalling; secreted signaling; KEGG: hsa04310; Wnt pathway; PMID 23209147, 28733458
- WNT9A (Protein Wnt-9a): listed by CellCall (via LIANA), CellChatDB (via LIANA), CellChatDB v2, ICELLNET v2, LIANA consensus, OmniPath ligrecextra; WNT signalling; secreted signaling; KEGG: hsa04310; Wnt pathway; PMID 23209147, 28733458
- WNT10B (Protein Wnt-10b): listed by CellCall (via LIANA), CellChatDB (via LIANA), CellChatDB v2, LIANA consensus, OmniPath ligrecextra; WNT signalling; secreted signaling; KEGG: hsa04310; PMID 23209147
- WNT16 (Protein Wnt-16): listed by CellCall (via LIANA), CellChatDB (via LIANA), CellChatDB v2, LIANA consensus, OmniPath ligrecextra; WNT signalling; secreted signaling; KEGG: hsa04310; PMID 23209147
- WNT2B (Protein Wnt-2b): listed by CellCall (via LIANA), CellChatDB (via LIANA), CellChatDB v2, LIANA consensus, OmniPath ligrecextra; WNT signalling; secreted signaling; KEGG: hsa04310; PMID 23209147
- WNT4 (Protein Wnt-4): listed by CellCall (via LIANA), CellChatDB (via LIANA), CellChatDB v2, LIANA consensus, OmniPath ligrecextra; WNT signalling; secreted signaling; KEGG: hsa04310; PMID 23209147
- WNT6 (Protein Wnt-6): listed by CellCall (via LIANA), CellChatDB (via LIANA), CellChatDB v2, LIANA consensus, OmniPath ligrecextra; WNT signalling; secreted signaling; KEGG: hsa04310; PMID 23209147
- WNT8A (Protein Wnt-8a): listed by CellCall (via LIANA), CellChatDB (via LIANA), CellChatDB v2, LIANA consensus, OmniPath ligrecextra; WNT signalling; secreted signaling; KEGG: hsa04310; PMID 23209147
- WNT8B (Protein Wnt-8b): listed by CellCall (via LIANA), CellChatDB (via LIANA), CellChatDB v2, LIANA consensus, OmniPath ligrecextra; WNT signalling; secreted signaling; KEGG: hsa04310; PMID 23209147
- WNT9B (Protein Wnt-9b): listed by CellCall (via LIANA), CellChatDB (via LIANA), CellChatDB v2, LIANA consensus, OmniPath ligrecextra; WNT signalling; secreted signaling; KEGG: hsa04310; PMID 23209147
- WNT5B (Protein Wnt-5b): listed by ICELLNET (via LIANA), ICELLNET v2, LIANA consensus; Wnt pathway; PMID 34017835
- APCDD1 (Protein APCDD1): listed by OmniPath ligrecextra; inhibition
- BAMBI (BMP and activin membrane-bound inhibitor homolog): listed by OmniPath ligrecextra; stimulation
- RNF43 (E3 ubiquitin-protein ligase RNF43): listed by OmniPath ligrecextra; inhibition
- WNT5A (Protein Wnt-5a): listed by ICELLNET v2; Wnt pathway; PMID 24032637, 35303793
- ZNRF3 (E3 ubiquitin-protein ligase ZNRF3): listed by OmniPath ligrecextra; inhibition

Receptor: FZD1+LRP5